NDP-4-dehydro-26-dideoxy-D-glucose (cpd27649) in ModelSEED biochemistry

formula C11H14O12P2R2, charge -2; SMILES *[C@@H]1[C@H](O)[C@@H](COP(=O)([O-])OP(=O)([O-])O[C@@H]2CC(=O)C(=O)[C@@H](C)O2)O[C@H]1*

Synonyms: an NDP-3,4-didehydro-2,6-dideoxy-alpha-D-glucose; an NDP-4-dehydro-2,6-dideoxy-alpha-D-glucose; an NDP-4-keto-2,6-dideoxy-alpha-D-glucose; an NDP-4-oxo-2,6-dideoxy-alpha-D-glucose

MetaCyc NDP-34-didehydro-26-dideoxy-D-glucose, NDP-4-dehydro-26-dideoxy-D-glucose

Formed in:
- NADP + NDP-26-dideoxy-D-threo-4-hexulose <=> NADPH + H+ + NDP-4-dehydro-26-dideoxy-D-glucose (rxn22297, EC 1.1.1.-)
Consumed in:
- H2O + H+ + NAD-P-OR-NOP + NDP-4-dehydro-26-dideoxy-D-glucose <=> NADH-P-OR-NOP + NDP-4-dehydro-6-deoxy-D-glucose (rxn22296, EC 1.17.1.-)